lipoteichoic acid
Rattus norvegicus, Comparative Toxicogenomics Database, MeSH C009900

Lipoteichoic acid results in increased expression of protein:
- Ccl2, Cxcl2, Il10 (PMID 29311626)
- Hmox1, Nos2, Ptgs2 (PMID 23500011)

Lipoteichoic acid results in increased expression of mRNA:
- Il10, Il1b, Il4, Il6, Nos2, Ptgs1 (PMID 29311626)

Lipoteichoic acid results in increased phosphorylation of protein:
- Akt1, Mapk1, Mapk3 (PMID 20685402)

Lipoteichoic acid results in increased secretion of protein:
- Ccl20, Tnf (PMID 15618187)

Lipoteichoic acid results in increased expression of:
- Il1b (PMID 20685402)

Lipoteichoic acid results in decreased expression of mRNA:
- Nfkbia (PMID 29311626)

Interactions in context:
- Genistein inhibits the reaction [lipoteichoic acid results in increased phosphorylation of AKT1 protein] (PMID 20685402)
- Luteolin inhibits the reaction [lipoteichoic acid results in increased phosphorylation of AKT1 protein] (PMID 20685402)
- quercetagetin inhibits the reaction [lipoteichoic acid results in increased phosphorylation of AKT1 protein] (PMID 20685402)
- Quercetin inhibits the reaction [lipoteichoic acid results in increased phosphorylation of AKT1 protein] (PMID 20685402)
- Genistein inhibits the reaction [lipoteichoic acid results in increased expression of IL1B] (PMID 20685402)
- Luteolin inhibits the reaction [lipoteichoic acid results in increased expression of IL1B] (PMID 20685402)
- quercetagetin inhibits the reaction [lipoteichoic acid results in increased expression of IL1B] (PMID 20685402)
- Quercetin inhibits the reaction [lipoteichoic acid results in increased expression of IL1B] (PMID 20685402)
- Genistein inhibits the reaction [lipoteichoic acid results in increased phosphorylation of MAPK1 protein] (PMID 20685402)
- quercetagetin inhibits the reaction [lipoteichoic acid results in increased phosphorylation of MAPK1 protein] (PMID 20685402)
- Quercetin inhibits the reaction [lipoteichoic acid results in increased phosphorylation of MAPK1 protein] (PMID 20685402)
- Genistein inhibits the reaction [lipoteichoic acid results in increased phosphorylation of MAPK3 protein] (PMID 20685402)
- Luteolin inhibits the reaction [lipoteichoic acid results in increased phosphorylation of MAPK3 protein] (PMID 20685402)
- quercetagetin inhibits the reaction [lipoteichoic acid results in increased phosphorylation of MAPK3 protein] (PMID 20685402)
- Quercetin inhibits the reaction [lipoteichoic acid results in increased phosphorylation of MAPK3 protein] (PMID 20685402)
